Kennedy Pathway for synthesis of phospholipids in Escherichia coli
Eugene P. Kennedy’s Legacy: Defining Bacterial Phospholipid Pathways and Function. William Dowhan, et al. Front Mol Biosci. 2021;8:666203. PMC8027125, FIGURE 1

Kennedy Pathway for synthesis of phospholipids in Escherichia coli. The following enzymes with their respective genes named carry out: (1) G3P acyltransferase (PlsB); (2) 1-Acyl-G3P acyltransferase (PlsC); (3) CDP-DAG synthase (CdsA); (4) phosphatidylserine synthase (PssA); (5) phosphatidylserine decarboxylase (Psd); (6) phosphatidylglycerophosphate synthase (PgsA); (7) phosphatidylglycerophosphate phosphatases (PgpABC) encoded by three genes; (8) cardiolipin synthase (Cls) encoded by three genes. ClsA and ClsB condense 2 PGs while ClsC condenses PG and PE. ClsB (8*) can also displace ethanolamine from PE using glycerol to make PG, which can be utilized to make CL in pgsA null strains. (9) PG pre-membrane derived oligosaccharide (MDO) sn-glycerol-1-P transferase (MDO synthase); 10. DAG kinase (DgkA). Figure (modified) and legend reprinted by permission from Elsevier (): Copyright 2013.

Candidate Homo sapiens genes, from OCR of the figure and alias matching: DGKA, SLC25A1, MATN1, CUX1, PTDSS1
